Pathway: molybdopterin biosynthesis
Organism: Brucella suis (strain ATCC 23445 / NCTC 10510)

Class: Cofactor biosynthesis

Member: GTP 3',8-cyclase, gene moaA (BSUIS_A0998), UniProt B0CLT0, EC 4.1.99.22
  GTP + AH2 + S-adenosyl-L-methionine = (8S)-3',8-cyclo-7,8-dihydroguanosine 5'-triphosphate + 5'-deoxyadenosine + L-methionine + A + H(+) [RHEA:49576]
  Cofactors: [4Fe-4S] cluster
  Function: Catalyzes the cyclization of GTP to (8S)-3',8-cyclo-7,8-dihydroguanosine 5'-triphosphate.
  Evidence for the pathway: by sequence model
Member: Cyclic pyranopterin monophosphate synthase, gene moaC (BSUIS_A1190), UniProt B0CGU0, EC 4.6.1.17
  (8S)-3',8-cyclo-7,8-dihydroguanosine 5'-triphosphate = cyclic pyranopterin phosphate + diphosphate [RHEA:49580]
  Evidence for the pathway: by sequence model
